2-aminobicyclo(2,2,1)heptane-2-carboxylic acid
Homo sapiens, Comparative Toxicogenomics Database, MeSH C006504

Effects on cell and tissue processes:
- 2-aminobicyclo(2,2,1)heptane-2-carboxylic acid results in increased negative regulation of toxin transport, in MCF-7 Cells (PMID 28174119)
- 2-aminobicyclo(2,2,1)heptane-2-carboxylic acid results in increased negative regulation of toxin transport, in Astrocytes, Cell Line, Tumor (PMID 28174119)
- [2-aminobicyclo(2,2,1)heptane-2-carboxylic acid results in increased negative regulation of toxin transport] which results in decreased import of beta-N-methylamino-L-alanine, in MCF-7 Cells (PMID 28174119)
- [2-aminobicyclo(2,2,1)heptane-2-carboxylic acid results in increased negative regulation of toxin transport] which results in decreased import of beta-N-methylamino-L-alanine, in Astrocytes, Cell Line, Tumor (PMID 28174119)
